References for The Glutamate:Na+ Symporter (ESS) Family (TC 2.A.27)
============================================================

Boonburapong, B., S. Laloknam, N. Yamada, A. Incharoensakdi, and T. Takabe. (2012). Sodium-dependent uptake of glutamate by novel ApGltS enhanced growth under salt stress of halotolerant cyanobacterium Aphanothece halophytica. Biosci. Biotechnol. Biochem. 76: 1702-1707.
Chen, X., Y. Liu, J. Jin, H. Liu, Y. Hao, H. Zhang, and Y. Xie. (2021). YbfA Regulates the Sensitivity of K12 to Plantaricin BM-1 the BasS/BasR Two-Component Regulatory System. Front Microbiol 12: 659198.
Deguchi, Y., I. Yamato and Y. Anraku (1990). Nucleotide sequence of gltS, the Na+/glutamate symport carrier gene of Escherichia coli B. J. Biol. Chem. 265: 21704-21708.
Delprat, B., D. Schaer, S. Roy, J. Wang, J.L. Puel, and K. Geering. (2007). FXYD6 is a novel regulator of Na,K-ATPase expressed in the inner ear. J. Biol. Chem. 282: 7450-7456.
Dobrowolski, A. and J.S. Lolkema. (2010). Evolution of antiparallel two-domain membrane proteins. Swapping domains in the glutamate transporter GltS. Biochemistry 49: 5972-5974.
Dobrowolski, A., I. Sobczak-Elbourne, and J.S. Lolkema. (2007). Membrane topology prediction by hydropathy profile alignment: membrane topology of the Na+-glutamate transporter GltS. Biochemistry 46: 2326-2332.
Essenberg, R.C. (1984). Use of homocysteic acid for selecting mutants at the gltS locus of Escherichia coli K12. J. Gen. Microbiol. 130: 1311-1314.
Gál, J., A. Szvetnik and M. Kálmán (2002). Membrane topology of the GltS Na+/glutamate permease of Escherichia coli. J. Bacteriol., in press.
Jaques, L.M., J.F.S. Davies, J.J. Sheldon-Towler, D.J. Kelly, V. Leone, and C. Mulligan. (2025). A new class of binding-protein dependent solute transporter exemplified by the TAXI-GltS system from Bordetella pertussis. Commun Biol 8: 1201.
Quintero, M.J., M.L. Montesinos, A. Herrero and E. Flores (2001). Identification of genes encoding amino acid permeases by inactivation of selected ORFs from the Synechocystis genomic sequence. Genome Res., in press.
Reizer, J., A. Reizer and M.H. Saier, Jr. (1994). A functional superfamily of sodium/solute symporters. Biochim. Biophys. Acta 1197: 133-166.